TIMM10: pathway-derived functional interactions
Reactome functional interaction network. Organism: Homo sapiens.

TIMM10 is functionally linked, without direction, to [same complex, shared input] SLC25A6, TIMM10B, TIMM22, YME1L1.
TIMM10 is functionally linked, without direction, to [same complex] TIMM9.